CHRNB1: pathway-derived functional interactions
Reactome functional interaction network. Organism: Homo sapiens.

- CHRNB1 is acted on by [expression control] REST.